Text mining of the figure suggests these Homo sapiens genes: DBI, SORBS1, FABP2, SCP2, FADS2, FABP3, CA9, APC, PPARG, APOA1, ADIPOQ, CPT1A, ACSS2, PCK2, CPS1, GLUL, ADH6, PKLR, PKM, FBP2, B3GNT7, ILK, FBP1, LDHB, PERP, B4GALT4, B3GNT3, HK2, HK1, ALDOA, B4GALT2, B4GALT3, ST3GAL6, B3GALT2, HKDC1, FUT5, B3GALT5, PGM2, MRST, ST3GAL4, ETHE1, FUT8, GALM, ST3GAL1

Caption: Protein-protein interaction networks of metabolism related pathway enriched genes. The node size was decided on the basis of the interaction degree value of each gene. Triangle node: FPKM < 10 in all intestinal regions; Circular node: 10 ≤ FPKM < 500 in at least one tissue with the highest expression; Square node: FPKM ≥ 500 in at least one intestinal tissue. Red: Higher expressed in the duodenum; Blue: Higher expressed in the large intestine; Green: Multiple transcript expression patterns are not consistent.
Paper: Transcriptome Analysis of Three Sheep Intestinal Regions reveals Key Pathways and Hub Regulatory Genes of Large Intestinal Lipid Metabolism. Tianle Chao, et al. Sci Rep. 2017;7:5345. PMC5509726, Figure 3
Pathway figure: Protein-protein interaction networks of metabolism related pathway enriched genes
